Operon: Replication (DnaA) Repression I (SMP0002243, PW002311)

Organism: Escherichia coli
Category: Protein

Summary:
The DnaA replication operon consists of the genes dnaA, dnaN and recF. This operon can be regulated by two promoters, one at -232 and the other at -153. The promoter at -232 is activated by an ArgP DNA-binding transcriptional activator binding to either 219.5, -49.5 or -69.5 and it can be repressed by a DnaA-ATP transcriptional dual regulator binding to 23 bp downstream the promoter. The second promoter is activated and repressed by DnaA binding to -40, -51, or -61 , and repressed by DnaA binding to -57

Proteins:
Chromosomal replication initiator protein DnaA (dnaA, P03004)

Metabolites:
Adenosine triphosphate

Reactions and transport:
1. Chromosomal replication initiator protein DnaA (dnaA) + Adenosine triphosphate => Chromosomal replication initiator protein DnaA (dnaA)